Organism: Dictyostelium discoideum
Source: Gene Ontology annotations (dictyBase)

Targets (2):
- pkbA (P54644), AKT family protein kinase: target of protein kinase regulator activity, direct assay, PMID 24485835
- pkgB (P28178), SGK family protein kinase: target of protein kinase regulator activity, direct assay, PMID 24485835

Protein: DDB_G0267588
Regulator gene: hypothetical protein
